MNXR162759: ABC-type polyamine transporter

Reaction: H(+) (MNXM1) [side 1] + ADP (MNXM40333) [side 1] + spermine (MNXM408) [side 1] + phosphate (MNXM9) [side 1] = ATP (MNXM3) [side 1] + spermine (MNXM408) [side 2] + H2O (WATER) [side 1]
Mass and charge balanced. Transport between compartments.
Compounds:
- H(+) (MNXM1; mnx:PROTON), H, charge 1, SMILES [H+]
- ADP (MNXM40333; chebi:456216), C10H12N5O10P2, charge -3, SMILES NC1=NC=NC2=C1N=CN2[C@@H]1O[C@H](COP(=O)([O-])OP(=O)([O-])[O-])[C@@H](O)[C@H]1O
- spermine (MNXM408; chebi:45725), C10H30N4, charge 4, SMILES [NH3+]CCC[NH2+]CCCC[NH2+]CCC[NH3+]
- phosphate (MNXM9; chebi:43474), HO4P, charge -2, SMILES [H]OP(=O)([O-])[O-]
- ATP (MNXM3; chebi:30616), C10H12N5O13P3, charge -4, SMILES NC1=NC=NC2=C1N=CN2[C@@H]1O[C@H](COP(=O)([O-])OP(=O)([O-])OP(=O)([O-])[O-])[C@@H](O)[C@H]1O
- H2O (WATER; mnx:WATER), H2O, charge 0, SMILES [H]O[H]
EC numbers: 7.6.2.11 (ABC-type polyamine transporter)

The same reaction in each source database:
- BiGG SPRMabc: ADP C10H12N5O10P2 [cytosol] + H+ [cytosol] + Phosphate [cytosol] + Spermine C10H30N4 [cytosol] = ATP C10H12N5O13P3 [cytosol] + H2O H2O [cytosol] + Spermine C10H30N4 [extracellular]
- MetaCyc TRANS-RXN-1542: spermine [outside] + ATP [inside] + H2O [inside] => spermine [inside] + ADP [inside] + phosphate [inside] + H+ [inside]
